N-Acetylisoniazid (cpd04751) in ModelSEED biochemistry

formula C8H9N3O2, charge 0, mass 179.0; SMILES CC(=O)NNC(=O)c1ccncc1; InChIKey CVBGNAKQQUWBQV-UHFFFAOYSA-N

Synonyms: (N)1-Acetylisoniazid

KEGG C07585

Formed in:
- Acetyl-CoA + Isoniazid => CoA + N-Acetylisoniazid (rxn11776, EC 2.3.1.5)
Consumed in:
- H2O + N-Acetylisoniazid <=> H+ + Isonicotinic acid + Acetylhydrazine (rxn11777, EC 3.5.1.-)